ModelSEED biochemistry: compounds

FMLP (cpd08413): formula C21H30N3O5S, charge -1, mass 436.0; SMILES CSCC[C@H](NC=O)C(=O)N[C@@H](CC(C)C)C(=O)N[C@@H](Cc1ccccc1)C(=O)[O-]; InChIKey PRQROPMIIGLWRP-BZSNNMDCSA-M; synonyms N-Formyl-L-methionyl-L-leucyl-L-phenylalanine; KEGG C11596
Grepafloxacin glucuronide (cpd08414): formula C25H30FN3O9, charge 0, mass 534.0; SMILES Cc1c(F)c(N2CC[NH2+]C(C)C2)cc2c1c(=O)c(C(=O)O[C@@H]1O[C@H](C(=O)[O-])[C@@H](O)[C@H](O)[C@H]1O)cn2C1CC1; InChIKey XFRNDEMKHRYQIZ-NWHISXNDSA-N; synonyms Grepafloxacin 3-glucuronide; KEGG C11597
Hydroxylamine hydrochloride (cpd08415): formula H3ClNO, charge -1, mass 33.0; SMILES NO.[Cl-]; InChIKey WTDHULULXKLSOZ-UHFFFAOYSA-M; KEGG C11598
IAARh123 (cpd08416): formula C28H17IN5O5, charge -1, mass 632.0; SMILES COC(=O)c1ccccc1-c1c2ccc(=N)cc-2oc2cc(NC(=O)c3ccc(N=[N+]=[N-])c([125I])c3[O-])ccc12; InChIKey WFZQGPPPBBWCIP-FRTDBYGKSA-M; synonyms [125I]Iodoaryl azido-rhodamine 123; KEGG C11599
IACI (cpd08417): formula C26H28IN6O3, charge 1, mass 599.0; SMILES CC[C@H]1C[NH+]2CCC1C[C@H]2[C@H](O)c1ccnc2c(NC(=O)c3cc([125I])c(N=[N+]=[N-])cc3O)cccc12; InChIKey VWFWJPJMAFRNET-FLWCKZQTSA-O; synonyms N-(Hydrocinchonidin-8'-yl)-4-azido-2-hydroxybenzamide; KEGG C11600
LDS-751 (cpd08418): formula C21H23ClN2O4S, charge 0, mass 434.0; SMILES CCN1C(=CC=CC=C2C=CC(=[N+](C)C)C=C2)Sc2ccccc21.[O-][Cl+3]([O-])([O-])[O-]; InChIKey WWCRHACMNWJBPL-UHFFFAOYSA-N; KEGG C11601
MC-207,110 (cpd08419): formula C25H32N6O2, charge 2, mass 447.0; SMILES NC(=[NH2+])NCCC[C@H](NC(=O)[C@@H]([NH3+])Cc1ccccc1)C(=O)Nc1ccc2ccccc2c1; InChIKey ZNHUFUZDUQRKBB-VXKWHMMOSA-P; KEGG C11602
Monochloro-monoglutathionyl melphalan (cpd08420): formula C23H33ClN5O8S, charge -1, mass 574.0; SMILES [NH3+]C(Cc1ccc(N(CCCl)CCSC[C@H](NC(=O)CC[C@H]([NH3+])C(=O)[O-])C(=O)NCC(=O)[O-])cc1)C(=O)[O-]; InChIKey FVSFUWLXGAPZDK-RGBJRUIASA-M; KEGG C11603
N-t-Boc-deacetyl-leupeptin (cpd08421): formula C23H45N6O5, charge 1, mass 485.0; SMILES CC(C)CC(NC(=O)[C@H](CC(C)C)NC(=O)OC(C)(C)C)C(=O)NC(C=O)CCC[NH+]=C(N)N; InChIKey DBKWAMISRGINGJ-ABHNRTSZSA-O; synonyms N-tert-Butyloxycarbonyl-deacetyl-leupeptin; KEGG C11604
NAc-DNP-Cys (cpd08422): formula C11H10N3O7S, charge -1, mass 328.0; SMILES CC(=O)N[C@@H](CSc1ccc([N+](=O)[O-])cc1[N+](=O)[O-])C(=O)[O-]; InChIKey DKCMLZRPNSABAR-QMMMGPOBSA-M; synonyms N-Acetyl 2,4-dinitrophenyl cysteine; N-Acetyl-S-(2,4-dinitrophenyl)-L-cysteine; KEGG C11605
NAc-FnorLRF-amide (cpd08423): formula C32H47N8O5, charge 1, mass 623.0; SMILES CCCCC(NC(=O)C(Cc1ccccc1)NC(C)=O)C(=O)NC(CCCNC(N)=[NH2+])C(=O)NC(Cc1ccccc1)C(N)=O; InChIKey GPNWSJNNYYTLLQ-UHFFFAOYSA-O; synonyms N-Acetyl-phenylalanyl-norleucyl-arginyl-phenylalanyl-amide; KEGG C11606
NAc-L5Y-amide (cpd08424): formula C41H69N7O8, charge 0, mass 787.0; SMILES CC(=O)NC(CC(C)C)C(=O)NC(CC(C)C)C(=O)NC(CC(C)C)C(=O)NC(CC(C)C)C(=O)NC(CC(C)C)C(=O)NC(Cc1ccc(O)cc1)C(N)=O; InChIKey PKAUOYHYQUVDTL-UHFFFAOYSA-N; synonyms N-Acetyl-leu-leu-leu-leu-leu-tyr-amide; KEGG C11607
Nafenopin glucuronide (cpd08425): formula C26H29O9, charge -1, mass 485.0; SMILES CC(C)(Oc1ccc(C2CCCc3ccccc32)cc1)C(=O)O[C@@H]1O[C@H](C(=O)[O-])[C@@H](O)[C@H](O)[C@H]1O; InChIKey JGFJGYHYYUXOAR-OWOUXODFSA-M; KEGG C11608
Nigericin (cpd08426): formula C40H67O11, charge -1, mass 723.0; SMILES CO[C@@H]1C[C@@H](C[C@H]2CC[C@H](C)[C@H]([C@@H](C)C(=O)[O-])O2)O[C@]2(O[C@](C)([C@H]3CC[C@@](C)([C@@H]4O[C@@H]([C@H]5O[C@@](O)(CO)[C@H](C)C[C@@H]5C)C[C@@H]4C)O3)C[C@H]2C)[C@@H]1C; InChIKey DANUORFCFTYTSZ-SJSJOXFOSA-M; KEGG C11609; MetaCyc CPD-20898
Pepsinostreptin (cpd08427): formula C33H60N5O9, charge -1, mass 670.0; SMILES CC(C)C[C@H](NC(=O)[C@H](C)NC(=O)C[C@H](O)[C@H](CC(C)C)NC(=O)[C@@H](NC(=O)[C@@H](NC(=O)C(C)C)C(C)C)C(C)C)[C@@H](O)CC(=O)[O-]; InChIKey QNPQJKICJQEMBY-DAOOESDTSA-M; synonyms Isobutyryl-Val-Val-Sta-Ala-Sta; N-Isobutyrylpepstatin; KEGG C11610
Phenylglucoside (cpd08428): formula C12H16O6, charge 0, mass 256.0
Mikamycin B (cpd08429): formula C45H54N8O10, charge 0, mass 866.0; SMILES CCC1NC(=O)C(NC(=O)c2ncccc2O)C(C)OC(=O)C(c2ccccc2)NC(=O)C2CC(=O)CCN2C(=O)C(Cc2ccc(N(C)C)cc2)N(C)C(=O)C2CCCN2C1=O; InChIKey YGXCETJZBDTKRY-UHFFFAOYSA-N; synonyms 4-[4-(Dimethylamino)-N-methyl-L-phenylalanine]virginiamycin S1; Pristinamycin IA; Streptogramin B; Vernamycin B alpha; KEGG C11615
Pristinamycin IB (cpd08430): formula C44H52N8O10, charge 0, mass 852.0; SMILES CCC1NC(=O)C(NC(=O)c2ncccc2O)C(C)OC(=O)C(c2ccccc2)NC(=O)C2CC(=O)CCN2C(=O)C(Cc2ccc(NC)cc2)N(C)C(=O)C2CCCN2C1=O; InChIKey PCOXSOQWQVRJCH-UHFFFAOYSA-N; synonyms 4-[N-Methyl-4-(methylamino)-L-phenylalanine]virginiamycin S1; Efepristin; Vernamycin B beta; KEGG C11616
Pristinamycin IC (cpd08431): formula C44H52N8O10, charge 0, mass 852.0; SMILES CC1NC(=O)C(NC(=O)c2ncccc2O)C(C)OC(=O)C(c2ccccc2)NC(=O)C2CC(=O)CCN2C(=O)C(Cc2ccc(N(C)C)cc2)N(C)C(=O)C2CCCN2C1=O; InChIKey BYRKDHSWMQLYJB-UHFFFAOYSA-N; synonyms 2-D-Alanine-4-[4-(dimethylamino)-N-methyl-L- phenylalanine]virginiamycin S1; 2-D-Alanine-4-[4-(dimethylamino)-N-methyl-L-phenylalanine]virginiamycin S1; Vernamycin B gamma; KEGG C11617
Puromycin dihydrochloride (cpd08432): formula C22H30Cl2N7O5, charge -1, mass 471.0; SMILES COc1ccc(C[C@H]([NH3+])C(=O)NC2[C@@H](O)[C@H](n3cnc4c(N(C)C)ncnc43)O[C@@H]2CO)cc1.[Cl-].[Cl-]; InChIKey MKSVFGKWZLUTTO-USYAMCSGSA-M; KEGG C11618
Spectinomycin dihydrochloride (cpd08433): formula C14H25Cl2N2O7, charge -1, mass 332.0; SMILES CN[C@H]1[C@@H](O)[C@@H]([NH2+]C)[C@H](O)[C@H]2O[C@@H]3O[C@H](C)CC(=O)[C@]3(O)O[C@H]12.[Cl-].[Cl-]; InChIKey FOGDPGQSHLLYIK-XYQGXRRISA-M; KEGG C11619
Tectochrysin (cpd08435): formula C16H11O4, charge -1, mass 268.0; SMILES COc1cc([O-])c2c(=O)cc(-c3ccccc3)oc2c1; InChIKey IRZVHDLBAYNPCT-UHFFFAOYSA-M; synonyms Techtochrysin; KEGG C11621
Tetramethylrosamine (cpd08436): formula C24H24ClN2O, charge 1, mass 391.0; SMILES CN(C)c1ccc2c(-c3ccc(CCl)cc3)c3ccc(N(C)C)cc3[o+]c2c1; InChIKey XUDZMIGAJMGETI-UHFFFAOYSA-N; KEGG C11622
Vinblastine sulfate (cpd08437): formula C46H60N4O13S, charge 0, mass 907.0; SMILES CC[C@]1(O)C[C@H]2C[NH+](CCc3c([nH]c4ccccc34)[C@@](C(=O)OC)(c3cc4c(cc3OC)N(C)[C@H]3[C@@](O)(C(=O)OC)[C@H](OC(C)=O)[C@]5(CC)C=CC[NH+]6CC[C@]43[C@@H]65)C2)C1.O=S(=O)([O-])[O-]; InChIKey KDQAABAKXDWYSZ-JKDPCDLQSA-N; KEGG C11626
ortho-Vanadate (cpd08438): formula H2O4V, charge -1, mass 115.0; SMILES [O]=[V]([O-])([OH])[OH]; InChIKey LSGOVYNHVSXFFJ-UHFFFAOYSA-N; synonyms VO4; Vanadate; tetraoxovanadate; vanadate; KEGG C00754, C11627; MetaCyc CPD-4584
p-Aminobenzamidine dihydrochloride (cpd08439): formula C7H10Cl2N3, charge -1, mass 135.0; SMILES NC(=[NH2+])c1ccc(N)cc1.[Cl-].[Cl-]; InChIKey GHEHNICLPWTXJC-UHFFFAOYSA-M; KEGG C11628
omega-COOH-LTE4NAc (cpd08440): formula C25H34NO8S, charge -3, mass 508.0; SMILES CC(=O)NC(CS[C@H](/C=C/C=C/C=C\C/C=C\CCCCC(=O)[O-])[C@@H](O)CCCC(=O)[O-])C(=O)[O-]; InChIKey CDLXVLKWNIXANF-KNJAQYGHSA-K; synonyms (7E,9E,11Z,14Z)-(5S,6R)-6-((N-Acetyl)cystein-S-yl)-5-hydroxyeicosa- 7,9,11,14-tetraen-1,20-dioate; (7E,9E,11Z,14Z)-(5S,6R)-6-((N-Acetyl)cystein-S-yl)-5-hydroxyeicosa-7,9,11,14-tetraen-1,20-dioate; omega-Carboxy-N-acetyl-LTE4; KEGG C11629
Pentaacetyl geniposide (cpd08450): formula C27H34O15, charge 0, mass 598.0; SMILES COC(=O)C1=CO[C@@H](O[C@@H]2O[C@H](COC(C)=O)[C@@H](OC(C)=O)[C@H](OC(C)=O)[C@H]2OC(C)=O)[C@@H]2C(COC(C)=O)=CC[C@H]12; InChIKey LKXMXUPYWQQHNY-JPGAYEHLSA-N; synonyms Geniposide pentaacetate; KEGG C11639
Patrinoside (cpd08451): formula C21H34O11, charge 0, mass 462.0; SMILES CC(C)CC(=O)O[C@@H]1OC=C(CO[C@@H]2O[C@H](CO)[C@@H](O)[C@H](O)[C@H]2O)[C@H]2C[C@H](O)[C@H](CO)[C@@H]12; InChIKey BGDMXWQJUGENQP-QPCLWJSESA-N; KEGG C11640
Lamiide (cpd08455): formula C17H26O12, charge 0, mass 422.0; SMILES COC(=O)C1=CO[C@@H](O[C@@H]2O[C@H](CO)[C@@H](O)[C@H](O)[C@H]2O)[C@@H]2[C@@](C)(O)[C@@H](O)C[C@]12O; InChIKey VFYACENSDOLJGQ-SNONCDODSA-N; KEGG C11644
Lamioside (cpd08456): formula C18H28O11, charge 0, mass 420.0; SMILES CC(=O)O[C@@]1(C)C[C@@H](O)[C@]2(O)C(C)=CO[C@@H](O[C@@H]3O[C@H](CO)[C@@H](O)[C@H](O)[C@H]3O)[C@@H]21; InChIKey KPUSIQDGYABESP-CJHMEAONSA-N; KEGG C11645
Deoxyloganin tetraacetate (cpd08457): formula C25H34O13, charge 0, mass 542.0; SMILES COC(=O)C1=CO[C@@H](O[C@@H]2O[C@H](COC(C)=O)[C@@H](OC(C)=O)[C@H](OC(C)=O)[C@H]2OC(C)=O)[C@H]2[C@@H]1CC[C@@H]2C; InChIKey YAAQITKFMRGHMP-JKYGLUIKSA-N; KEGG C11646
Deoxyloganic acid tetraacetate (cpd08458): formula C24H31O13, charge -1, mass 527.0; SMILES CC(=O)OC[C@H]1O[C@@H](O[C@@H]2OC=C(C(=O)[O-])[C@H]3CC[C@H](C)[C@@H]23)[C@H](OC(C)=O)[C@@H](OC(C)=O)[C@@H]1OC(C)=O; InChIKey HFOBQUGXWUWGIR-PBVDINMUSA-M; KEGG C11647
8-Epideoxyloganin (cpd08459): formula C17H26O9, charge 0, mass 374.0; SMILES COC(=O)C1=CO[C@@H](O[C@@H]2O[C@H](CO)[C@@H](O)[C@H](O)[C@H]2O)[C@@H]2[C@H](C)CC[C@H]12; InChIKey KMHXLGLJTQHEIM-OBFZKGLGSA-N; KEGG C11648
8-Epideoxyloganic acid (cpd08460): formula C16H23O9, charge -1, mass 359.0; SMILES C[C@@H]1CC[C@@H]2C(C(=O)[O-])=CO[C@@H](O[C@@H]3O[C@H](CO)[C@@H](O)[C@H](O)[C@H]3O)[C@H]12; InChIKey DSXFHNSGLYXPNG-PKUPRILXSA-M; synonyms 7-epi-deoxyloganate; 7-epi-deoxyloganic acid; KEGG C11649; MetaCyc CPD-22366
8-Epideoxyloganin tetraacetate (cpd08461): formula C25H34O13, charge 0, mass 542.0; SMILES COC(=O)C1=CO[C@@H](O[C@@H]2O[C@H](COC(C)=O)[C@@H](OC(C)=O)[C@H](OC(C)=O)[C@H]2OC(C)=O)[C@@H]2[C@H](C)CC[C@H]12; InChIKey YAAQITKFMRGHMP-UMSQOAOASA-N; KEGG C11650
8-Epiiridodial (cpd08462): formula C10H16O2, charge 0, mass 168.0; SMILES CC1=CO[C@@H](O)[C@@H]2[C@H](C)CC[C@H]12; InChIKey OJGPEAXUHQRLNC-PEBGCTIMSA-N; KEGG C11651
Boschnaloside (cpd08463): formula C16H24O8, charge 0, mass 344.0; SMILES C[C@@H]1CC[C@@H]2C(C=O)=CO[C@@H](O[C@@H]3O[C@H](CO)[C@@H](O)[C@H](O)[C@H]3O)[C@H]12; InChIKey MRIFZKMKTDPBHR-XLOWEYQUSA-N; synonyms 8-Epiiridotrial glucoside; KEGG C11652
Iridotrial glucoside (cpd08464): formula C16H24O8, charge 0, mass 344.0; SMILES C[C@H]1CC[C@@H]2C(C=O)=CO[C@@H](O[C@@H]3O[C@H](CO)[C@@H](O)[C@H](O)[C@H]3O)[C@@H]21; InChIKey MRIFZKMKTDPBHR-MDHPXLNESA-N; KEGG C11653
Tarennoside (cpd08465): formula C16H22O9, charge 0, mass 358.0; SMILES O=CC1=CO[C@@H](O[C@@H]2O[C@H](CO)[C@@H](O)[C@H](O)[C@H]2O)[C@@H]2C(CO)=CC[C@H]12; InChIKey CSSBAEZXGJABKW-SWZHBTMOSA-N; KEGG C11654
Asperuloside tetraacetate (cpd08466): formula C26H30O15, charge 0, mass 582.0; SMILES CC(=O)OCC1=C[C@@H]2OC(=O)C3=CO[C@@H](O[C@@H]4O[C@H](COC(C)=O)[C@@H](OC(C)=O)[C@H](OC(C)=O)[C@H]4OC(C)=O)[C@H]1[C@@H]32; InChIKey PNJMLKLECQXAHQ-GGHIHTNXSA-N; KEGG C11655
8-Epiiridodial glucoside (cpd08467): formula C16H26O7, charge 0, mass 330.0; SMILES CC1=CO[C@@H](O[C@@H]2O[C@H](CO)[C@@H](O)[C@H](O)[C@H]2O)[C@@H]2[C@H](C)CC[C@H]12; InChIKey UKWQRDBDDIGHEQ-XLOWEYQUSA-N; KEGG C11656
Iridodial glucoside tetraacetate (cpd08468): formula C24H34O11, charge 0, mass 498.0; SMILES CC(=O)OC[C@H]1O[C@@H](O[C@@H]2OC=C(C)[C@H]3CC[C@H](C)[C@@H]23)[C@H](OC(C)=O)[C@@H](OC(C)=O)[C@@H]1OC(C)=O; InChIKey WRILMBKQMSIVJG-CUBFQIDASA-N; KEGG C11657
8-Epiiridodial glucoside tetraacetate (cpd08469): formula C24H34O11, charge 0, mass 498.0; SMILES CC(=O)OC[C@H]1O[C@@H](O[C@@H]2OC=C(C)[C@H]3CC[C@@H](C)[C@@H]23)[C@H](OC(C)=O)[C@@H](OC(C)=O)[C@@H]1OC(C)=O; InChIKey WRILMBKQMSIVJG-CHBUFIJZSA-N; KEGG C11658
10-Hydroxyloganin (cpd08470): formula C17H26O11, charge 0, mass 406.0; SMILES COC(=O)C1=CO[C@@H](O[C@@H]2O[C@H](CO)[C@@H](O)[C@H](O)[C@H]2O)[C@@H]2[C@@H](CO)[C@@H](O)C[C@H]12; InChIKey GTEDLLYKAJRTNK-UMHDANERSA-N; KEGG C11659
10-Hydroxymorroniside (cpd08471): formula C17H26O12, charge 0, mass 422.0; SMILES COC(=O)C1=CO[C@@H](O[C@@H]2O[C@H](CO)[C@@H](O)[C@H](O)[C@H]2O)[C@@H]2[C@H](CO)OC(O)C[C@H]12; InChIKey LFIATFJGPFQPKL-YSPGLLNDSA-N; KEGG C11660
7-Epiloganic acid (cpd08472): formula C16H23O10, charge -1, mass 375.0; SMILES C[C@@H]1[C@H]2[C@H](O[C@@H]3O[C@H](CO)[C@@H](O)[C@H](O)[C@H]3O)OC=C(C(=O)[O-])[C@H]2C[C@H]1O; InChIKey JNNGEAWILNVFFD-DXNVVGTLSA-M; KEGG C11661
7-Epiloganin tetraacetate (cpd08473): formula C25H34O14, charge 0, mass 558.0; SMILES COC(=O)C1=CO[C@@H](O[C@@H]2O[C@H](COC(C)=O)[C@@H](OC(C)=O)[C@H](OC(C)=O)[C@H]2OC(C)=O)[C@@H]2[C@@H](C)[C@H](O)C[C@H]12; InChIKey WZCFCKSAJWMDCC-QXKHIQGTSA-N; KEGG C11662